Signed pathway graph from Reactome. Organism: Homo sapiens.

PAK-2p34:RHG10 complex is a complex of ARHGAP10, PAK2
PAK-2p34:RHG10 complex activates or gives rise to (+) PAK-2p34:RHG10 complex

Genes (2): ARHGAP10, PAK2

Pathway: Regulation of PAK-2p34 activity by PS-GAP/RHG10